RPA (Replication Protein A)
Signalling relations curated in SPIKE. Organism: Homo sapiens.
Human replication protein A (RPA) is a single-stranded DNA-binding protein that is composed of subunits of 70, 32, and 14 kDa. This heterotrimeric complex is required for multiple processes in DNA metabolism including DNA replication, DNA repair, and recombination.

Complex with members: RPA1, RPA2, RPA3
Upstream: RFWD3 activates (+) RPA by physical interaction, acting on RPA1 [Liu 2011, PMID 21558276]
Upstream: NUCLEOLIN activates (+) RPA by physical interaction, acting on RPA1 [Kim 2005, PMID 15743838]
Upstream: FANCM-FAAP24 activates (+) RPA, acting on RPA1 [Huang 2010, PMID 20670894]
Downstream: RPA activates (+) RFWD3 by physical interaction [Liu 2011, PMID 21558276]
Downstream: RPA activates (+) RECQL by physical interaction [Cui 2004, PMID 15096578]
Downstream: RPA activates (+) RAD18-UBE2B by physical interaction, acting on RAD18 [Davies 2008, PMID 18342608]
Downstream: RPA activates (+) SMARCAL1 by physical interaction [Yusufzai 2009, PMID 19793863]
Interacts with: NEIL1 (IP) [PMID 20338831]; SMARCAL1 (IP) [PMID 19793862]; RECQL (IP) [PMID 15096578]; RFWD3 [PMID 21558276]